Pathway figure: Deguelin Action Involves c-Met and EGFR Signaling Pathways in Triple Negative Breast Cancer Cells
Paper: Deguelin Action Involves c-Met and EGFR Signaling Pathways in Triple Negative Breast Cancer Cells. Rajeshwari Mehta, et al. PLoS One. 2013;8(6):e65113. PMC3677900, Figure 5
Text mining of the figure suggests these Homo sapiens genes: EGF, HGF, EGFR, STAT3

Caption: Deguelin affects EGFR/c-Met and their downstream target molecules such as p-STAT3, p-ERK, p-AKT, c-Myc and Survivin and there by affect growth/survival of breast cancer cells. Three different pathways affected by Deguelin are shown by different colors; STAT3 (green), AKT (blue), ERK (red). Blue arrows with red outline shows molecules shown to be affected by Deguelin in this study. Red dotted line indicates possible alternative IL-6 mediated pathway which is not explored in this study.
